A compound

## Properties
Formula: C17H24N2O
Exact mass: 272.1889
Mol weight: 272.38

The compound described above: beta-Obscurine
KEGG compound C09890

## Cross-references
CAS: 467-79-8
PubChem: 12076
ChEBI: 10435
KNApSAcK: C00001952 C00027934
J-GLOBAL: J34.174F
